Causal activity model. Organism: Danio rerio.

1. activity of stag1a [PMID 33365313]
   is causally upstream of or within regulation of hematopoietic progenitor cell differentiation [PMID 33365313]

2. activity of stag1a [PMID 33365313]
   is causally upstream of or within regulation of vasculogenesis [PMID 33365313]

3. activity of stag2b [PMID 33365313]
   is causally upstream of or within regulation of hematopoietic progenitor cell differentiation [PMID 33365313]

4. activity of stag2b [PMID 33365313]
   is causally upstream of or within regulation of vasculogenesis [PMID 33365313]

Gene products: stag1a, stag2b

Model: Hematopoietic progenitor cell differentiation enabled by stag1a and stag2b Drer